Reaction: S-adenosyl-L-homocysteine (MNXM1102167) + L-selenomethionine (MNXM1676) + H(+) (MNXM1) = (S)-S-adenosyl-L-methionine (MNXM1363766) + Se-methyl-L-selenocysteine (MNXM2429)
Mass and charge balanced.
Compounds:
- S-adenosyl-L-homocysteine (MNXM1102167; chebi:57856), C14H20N6O5S, charge 0, SMILES NC1=NC=NC2=C1N=CN2[C@@H]1O[C@H](CSCC[C@H]([NH3+])C(=O)[O-])[C@@H](O)[C@H]1O
- L-selenomethionine (MNXM1676; chebi:62621), C5H11NO2Se, charge 0, SMILES C[Se]CC[C@H]([NH3+])C(=O)[O-]
- H(+) (MNXM1; mnx:PROTON), H, charge 1, SMILES [H+]
- (S)-S-adenosyl-L-methionine (MNXM1363766; chebi:142094), C15H23N6O5S, charge 1, SMILES C[S@@+](CC[C@H]([NH3+])C(=O)[O-])C[C@H]1O[C@@H](N2C=NC3=C2N=CN=C3N)[C@H](O)[C@@H]1O
- Se-methyl-L-selenocysteine (MNXM2429; chebi:58531), C4H9NO2Se, charge 0, SMILES C[Se]C[C@H]([NH3+])C(=O)[O-]

The same reaction in each source database:
- SABIO-RK: S-Adenosyl-L-methionine + Selenohomocysteine = S-Adenosyl-L-homocysteine + Selenomethionine

Names: selenocysteine Se-methyltransferase
EC numbers: 2.1.1.280 (selenocysteine Se-methyltransferase)
Source identifiers: SABIO-RK 14322
MetaNetX MNXR172209
